Pathway figure: Ferroptosis in Ovarian Cancer: A Novel Therapeutic Strategy
Paper: Ferroptosis in Ovarian Cancer: A Novel Therapeutic Strategy. Lanyu Li, et al. Front Oncol. 2021;11:665945. PMC8117419, F2
Text mining of the figure suggests these Homo sapiens genes: GCH1, GPX4, ZAN

Caption: Three prestigious protection pathways implicated in ferroptosis. Of note GPX4 protection pathway is the famous one. With the help of GSH, GPX4 downregulates ROS and inhibits forthcoming ferroptosis, which could be suppressed by RSL3. System , the cystine/glutamate antiporter, also functions to synthesize GSH during this process, and can be counteracted by erastin or sulfasalazine. In the FSP1 protection pathway, the myristoylated FSP1 catalyzes the reduction of CoQ10 to ubiquinol, consuming NAD(P)H and mitigating ferroptosis. In the GCH1 protection pathway, GCH1 acts as a rate-limiting enzyme to manage the biosynthesis of BH4, while regulating ubiquinol as well. Therefore, ferroptosis progression is blocked. However, the Fenton reaction, the interaction between ferrous ion and H2O2, triggers the occurrence of ferroptosis.
